protein N-terminal monomethyltransferase
KEGG ortholog K19579
Symbol: NTM1B, METTL11B
EC: 2.1.1.299

## Functional classification
- KEGG Orthology (KO) > Not Included in Pathway or Brite > Unclassified: metabolism > Enzymes with EC numbers
- Enzymes > 2. Transferases > 2.1  Transferring one-carbon groups > 2.1.1  Methyltransferases > 2.1.1.299  protein N-terminal monomethyltransferase

## Genes in model organisms
- Homo sapiens (human): NTMT2
- Mus musculus (house mouse): Ntmt2
- Rattus norvegicus (rat): Ntmt2
- Danio rerio (zebrafish): ntmt2

## Cross-references
- GO: 0071885

## References
- Petkowski JJ et al. NRMT2 is an N-terminal monomethylase that primes for its homologue NRMT1. Biochem J 456:453-62 (2013) doi:10.1042/BJ20131163
